A compound

Properties:
Formula: C4H11NO
Exact mass: 89.0841
Mol weight: 89.14

Reactions:
2-Methylpropanamine + FADH2 + Oxygen <=> this compound + FAD + H2O (R11403, EC 1.14.14.30)
2-Methylpropanamine + Reduced FMN + Oxygen <=> this compound + FMN + H2O (R11404, EC 1.14.14.30)

The compound described above: N-(2-Methylpropanyl)hydroxylamine
KEGG compound C21369
Also called: N-Hydroxy-2-methylpropanamine; N-(2-Methylpropyl)hydroxylamine; Isobutylhydroxylamine

Cross-references:
PubChem: 319902599
